Mettl21c (MGI:MGI:3611450)
GO-CAM causal activity model. Organism: Mus musculus.

Annotated activities:
- Mettl21c acts causally upstream of or within regulation of release of sequestered calcium ion into cytosol by sarcoplasmic reticulum [mutant phenotype: PMID 24677265]
- Mettl21c acts causally upstream of or within skeletal muscle tissue development [mutant phenotype: PMID 24677265]
- Mettl21c acts causally upstream of or within hormone-mediated apoptotic signaling pathway (occurs in osteocyte) [mutant phenotype: PMID 24677265]
- Mettl21c acts causally upstream of or within cellular response to dexamethasone stimulus (occurs in osteocyte) [mutant phenotype: PMID 24677265]